Gentinopicral
KEGG compound C22680

## Properties
Formula: C10H9O4
Exact mass: 193.0501
Mol weight: 193.18

## Classification
Dietary phytochemicals [br08012.html] > Other phytochemicals

## Cross-references
PubChem: 497620036
